glutathione S-transferase fosA2
KEGG ortholog K21264
Symbol: fosA2
EC: 2.5.1.18

## Functional classification
  KEGG Orthology (KO) > Brite Hierarchies > Protein families: signaling and cellular processes > Antimicrobial resistance genes
  Enzymes > 2. Transferases > 2.5  Transferring alkyl or aryl groups, other than methyl groups > 2.5.1  Transferring alkyl or aryl groups, other than methyl groups (only sub-subclass identified to date) > 2.5.1.18  glutathione transferase
  Antimicrobial resistance genes > Gene variants > Fosfomycin resistance genes > Transferases

## Cross-references
  COG: COG0346

## References
  Xu H et al. Identification of a novel fosfomycin resistance gene (fosA2) in Enterobacter cloacae from the Salmon River, Canada. Lett Appl Microbiol 52:427-9 (2011) doi:10.1111/j.1472-765X.2011.03016.x
